Signal Transduction in Fibroblasts (SBML model, repository soli/trap-spaces-as-siphons) (part 3 of 4)

Publication: PMID 18250321

This model represents a set of generic, commonly expressed receptor signaling pathways, including EGFR, G-protein-coupled receptor (alpha i, alpha q, alpha 12/13, and alpha s ligands), integrin, and stress pathways.

- ARF: level 1 if S_112 = 1 or S_103 = 1; otherwise 0
   inputs: PIP3_345 (activates), PIP2_45 (activates)
   ARF is a small GTPase that is regulated by numerous GEF's and GAP's [2], but the full details of ARF regulation is not well known and outside the scope of this model. It is known, however, that phospholipids are critical to the regulation of ARF and its GEF's and GAP's [15, 6, 9, 10, 4, 7, 11, 5, 14]. Thus, in the model ARF will be positively regulated by PIP2_45 and PIP3_345 in an OR relation.
- AA: level 1 if S_24 = 1; otherwise 0
   inputs: PLA2 (activates)
   AA is activated by PLA2 [1-7].
- Ral: level 1 if S_74 = 1 or S_19 = 1 or S_92 = 1; otherwise 0
   inputs: AND_34 (activates), CaM (activates), RalGDS (activates)
   RalGDS is a positive regulator [1, 6, 2, 11, 12, 10, 9]. CaM is a positive regulator [13, 1, 8]. AND34 is a positive regulator of Ral [7]. These are all in an OR [1, 8, 7].
- CaMKK: level 1 if S_92 = 1; otherwise 0
   inputs: CaM (activates), PKA (inhibits)
   DEFAULT CONTENT
- Gbg_q: level 1 if S_71 = 1 or S_21 = 1 and not (S_32 = 1) and not (S_71 = 1); otherwise 0
   inputs: Gbg_q (inhibits), alpha_qR (activates), Gaq (dual effect)
   Gbg_q is an idealized Gbg that specifically binds Gaq. Gbg_q is activated by the GPCR a1-AR when it is associated with Gaq (i.e., when both Gaq and Gbg_q are OFF). It is deactivated when Gaq is GDP-bound (OFF) unless they are both OFF and alpha-q_R is ON. If Gaq is ON, then Gbg_q is separated and is ON. {[8, 1, 9, 6, 7, 3, 2]}
- Sek1: level 1 if S_7 = 1 and S_100 = 1 or S_91 = 1 and S_100 = 1 or S_40 = 1 and S_100 = 1 or S_77 = 1 and S_100 = 1 or S_55 = 1 and S_100 = 1 or S_60 = 1 and S_100 = 1 or S_43 = 1 and S_100 = 1 or S_2 = 1 and S_100 = 1 or S_18 = 1 and S_100 = 1; otherwise 0
   inputs: ASK1 (activates), TAK1 (activates), Mekk2 (activates), MLK2 (activates), Mekk3 (activates), Mekk4 (activates), Mekk1 (activates), MLK3 (activates), MLK1 (activates), Tpl2 (activates)
   MEKK1 [8, 12, 5, 15, 7, 14, 2, 11, 1, 6] OR MEKK2 [5, 15, 14, 6, 11] OR MEKK3 [5, 15, 14, 6, 11] OR MEKK4 [5, 15, 14, 6, 1] OR MLK3 [12, 11, 5, 15, 14, 1, 11] OR MLK2 [5, 15, 1, 11] OR MLK1 [15, 10] OR Tlp2 [12, 5, 15, 14, 6, 3, 11, 16, 9] OR TAK1 [12, 5, 15, 14, 1, 11, 1] activate Sek1. ASK1 also activate Sek1 [12, 5, 15, 14, 11, 1, 4, 6], and since ASK1 is required for p38/SAPK activation, ASK1 will be in an AND with the other activators.
- ILK: level 1 if S_103 = 1; otherwise 0
   inputs: PIP3_345 (activates)
   ILK activation requires PIP3_345 [12, 2, 4, 13, 6]. It also requires phosphorylation on ser343, but the kinase for that is unknown so that requirement will need to be omitted [6]. With PIP3_345 activation, ILK is ON and can signal to AKT and GSK3 [6]. However, Integrins need to be ON for ILK to signal to alpha and beta Parvin and participate in focal adhesions dynamics [8, 1, 5, 11, 9, 7]. Thus, integrin stimulation of ILK amounts to a second ON state. Since each node can only have one ON state, integrins will be an input (in an AND relation with ILK) to the Parvins to indicate the two forms o
- Palpha_sR: level 1 if S_132 = 1 and S_5 = 1; otherwise 0
   inputs: alpha_sR (activates), GRK (activates)
   DEFAULT CONTENT
- RKIP: level 1 if S_87 = 1; otherwise 0
   inputs: PKC (activates)
   RKIP is 'ON' when it is phosphorylated by PKC. Therefore, PKC is a positive regulator of RKIP. [1, 3, 4, 2]
- RhoK: level 1 if S_50 = 1; otherwise 0
   inputs: Rho (activates)
   Rho is a positive regulator [9, 3, 2, 8].
- Gbg_1213: level 1 if S_127 = 1 and not (S_20 = 1) and not (S_38 = 1) or S_20 = 1; otherwise 0
   inputs: Gbg_1213 (inhibits), alpha_1213R (activates), Ga_1213 (dual effect)
   Gbg_12_13 is an idealized Gbg that specifically binds Ga_12_13. Gbg_12_13 is activated by the GPCR alpha-12_13_R when it is associated with Ga12_13 (i.e., when both Ga_12_13 and Gbg_12_13 are OFF). It is deactivated when Ga_12_13 is GDP-bound (OFF) unless they are both OFF and alpha-12_13_R is ON. If Ga_12_13 is ON, then Gbg_12_13 is separated and is ON. {[8, 1, 9, 6, 7, 3, 2]}
- PI4K: level 1 if S_50 = 1 or S_87 = 1 or S_8 = 1 or S_71 = 1 or S_28 = 1; otherwise 0
   inputs: Gai (activates), Rho (activates), Gaq (activates), ARF (activates), PKC (activates)
   Rho stimulates PI4K [2, 5], as does PKC [3], Gai [3], Gaq [3], and ARF [4]. All of these are in an OR relation.
- TAK1: level 1 if S_137 = 1; otherwise 0
   inputs: Tab_12 (activates)
   TAK1 is activated by Tab1 and Tab2 [5, 6, 4, 3, 1]. To simplify the interactions, we have Tab_1_2 representing both forms of TAB.
- TAO_12: level 1 if S_131 = 1; otherwise 0
   inputs: Stress (activates)
   TAO_1_2 is activated by stress {[1]-all}
- p120RasGAP: level 1 if S_101 = 1 and not (S_102 = 1 or S_66 = 1 or S_25 = 1) or S_44 = 1 and not (S_102 = 1 or S_25 = 1) or S_3 = 1 and not (S_102 = 1 or S_25 = 1) or S_112 = 1 and not (S_102 = 1 or S_25 = 1) or S_103 = 1 and not (S_102 = 1 or S_25 = 1); otherwise 0
   inputs: EGFR (activates), Src (inhibits), Ca (activates), PIP3_345 (activates), Fak (inhibits), PIP2_45 (activates), PIP2_34 (activates), SHP2 (inhibits)
   DEFAULT CONTENT
- Mekk4: level 1 if S_26 = 1 or S_27 = 1; otherwise 0
   inputs: Rac (activates), Cdc42 (activates)
   Mekk4 is activated by Cdc42 OR Rac [2].
- PIP2_34: level 1 if S_39 = 1 and not (S_44 = 1) and S_56 = 1 or S_44 = 1 and not (S_117 = 1) and not (S_96 = 1); otherwise 0
   inputs: PI3K (activates), PTEN (inhibits), PI5K (inhibits), PIP2_34 (dual effect), PI4K (activates)
   PI3K AND PI4K will turn ON PIP2_34 [10, 13, 25, 9, 2, 20, 7, 21, 23, 22, 24, 3, 12, 18]. PTEN OR PI5K can turn OFF PIP2_34 by phosphoylation or dephosphorylation conversions [14, 24, 1, 8, 19, 16, 21, 3, 15]. These negative regulators will only turn PIP2_34 OFF if it was ON.
- Akt: level 1 if S_31 = 1 and S_25 = 1 and S_34 = 1 and (S_103 = 1 or S_44 = 1) and not (S_45 = 1) or S_130 = 1 and (S_103 = 1 or S_44 = 1) and S_25 = 1 and S_34 = 1 and not (S_45 = 1) or S_45 = 1 and not (S_94 = 1); otherwise 0
   inputs: CaMKK (activates), PDK1 (activates), Src (activates), Akt (dual effect), PIP3_345 (activates), PP2A (inhibits), PIP2_34 (activates), ILK (activates)
   PIP3_345 [14, 25, 23, 73, 54, 63, 75, 55, 62, 16, 46, 68, 7, 61, 67, 3, 47, 53, 69, 26, 28, 35, 72, 30] OR PIP2_34 localizes Akt to the membrane [26, 30, 53, 14, 71, 57, 16, 9, 47, 69, 8, 64, 30]. After Akt becomes localized at the membrane PDK1 must phosphorylate Akt for it to become active [10, 71, 15, 12, 47, 26, 25, 64, 38, 19, 43, 20, 57, 44, 16, 9, 5, 58, 31, 14, 48, 55, 54, 59, 61, 76, 69, 4, 13, 2, 74, 60, 35, 62, 40, 49, 30], but only if Akt was OFF [62]. Alternatively, CamKK can do that phosphorylation [26, 32, 76], so CamKK and PDK1 are in an OR. Finally, ILK [14, 20, 42, 61, 31, 65
- Shc: level 1 if S_101 = 1 and S_25 = 1 and S_102 = 1 and not (S_46 = 1 and S_101 = 1 and S_25 = 1 and S_96 = 1 and S_102 = 1); otherwise 0
   inputs: EGFR (activates), Src (activates), PTEN (dual effect), Fak (activates), Shc (inhibits)
   PTEN dephosphorylates (i.e, inactivates) Shc [20, 13, 8, 2, 3, 27]. Src [26, 11, 5, 14, 16, 10, 25, 6] AND with FAK [11, 9, 21, 10, 12, 22] AND EGFR [23, 15, 1, 21, 17] activate Shc.
- B_Arrestin: level 1 if S_72 = 1 or S_59 = 1 or S_105 = 1 or S_35 = 1; otherwise 0
   inputs: Palpha_qR (activates), Palpha_1213R (activates), Palpha_sR (activates), Palpha_iR (activates)
   B_Arrestin is activated by GPCR's when they are phosphorylated by GRK [4, 3, 1, 2]. Therefore, Palpha-s_R OR Palpha-q_R OR Palpha-i_R OR Palpha-12_13_R need to be ON to activate B_Arrestin (for Palpha-s_R see alpha-s_R...).
- Rap1: level 1 if S_110 = 1 and S_25 = 1 and S_69 = 1 and (not (S_48 = 1) or not (S_8 = 1)) or S_15 = 1 and (not (S_48 = 1) or not (S_8 = 1)) and S_25 = 1 and S_69 = 1; otherwise 0
   inputs: Rap1 (inhibits), Gai (inhibits), Src (activates), cAMP (activates), CaMK (activates), PKA (activates)
   Rap1 is activated by cAMP [16, 17, 9, 3, 11, 4, 13], and the ability of cAMP to activate Rap1 has been shown to require Src AND PKA [2, 14]. Thus, cAMP, Src, and {PKA OR CaMK} are in a three-way AND. CaMK is OR with PKA because they phosphorylate the same site [10]. This may also explain why PKA is not necessary to activate Rap1 [3]. Gai is a negative regulator of Rap1 through RapGAP [6, 8] which is not included in the network. Since the negative regulation is through GAP activity, Gai will be dominant and turn Rap1 OFF only when Rap1 is ON.
- PAK: level 1 if S_25 = 1 and S_49 = 1 and (S_27 = 1 or S_26 = 1) and not (S_110 = 1 or S_64 = 1) or S_26 = 1 and (S_81 = 1 or S_121 = 1 and not (S_45 = 1)) and not (S_110 = 1) or S_27 = 1 and (S_81 = 1 or S_121 = 1 and not (S_45 = 1)) and not (S_110 = 1); otherwise 0
   inputs: Rac (activates), Cdc42 (activates), Src (activates), Akt (inhibits), PAK (activates), Grb2 (activates), Nck (activates), PKA (inhibits), PTP1b (inhibits)
   PKA is a dominant negative regulator of PAK [3, 7, 28, 9, 14, 42]. PTP1b is a negative regulator dominant to Src [20]. Cdc42 [35, 31, 29, 28, 32, 17, 36, 19, 23, 21, 4, 16, 37, 13, 10, 2, 15, 38, 34, 8, 18, 6] OR Rac [35, 31, 4, 28, 17, 36, 19, 16, 37, 13, 32, 11, 10, 23, 2, 38, 34, 8, 33, 1] can activate PAK when PAK is bound to Nck [34, 28, 17, 36, 19, 24, 25] OR Grb2 [28]. Binding to Nck, however, is Akt-dependent. Akt block the activation of PAK via Nck [28, 41]. PAK also seems to be a PDK1 substrate [39, 28], however the PDK1 on PAK activation seems to be T cell and PDGF dependent. [28] T
- Rho: level 1 if S_50 = 1 and not (S_89 = 1) and not (S_110 = 1) and not (S_76 = 1) or S_17 = 1 and not (S_50 = 1) and not (S_120 = 1); otherwise 0
   inputs: p115RhoGEF (activates), Rho (dual effect), RhoGDI (inhibits), Graf (inhibits), PKA (inhibits), p190RhoGAP (inhibits)
   PKA is a negative regulator [1, 11], and we are making it dominant (except when GDI is OFF) because it works through phosphorylation that enhances GDI binding [11, 17, 9]. Graf [6, 14, 4], p190RhoGap [20, 16, 18, 33, 22, 8, 28, 21, 24, 31], and RhoGDI [29, 5, 32, 26, 30, 8, 12] are negative regulators as well. If {p190RhoGap OR Graf are ON} AND Rho is ON, Rho will be OFF because they are both Gaps. If {Graf OR p190RhoGap are ON} AND RhoGDI is ON AND Rho is OFF, Rho will be OFF because Rho GDI will keep Rho in the GDP bound state. In the absence of the negative regulators, RhoGEF will turn Rho
- Gbg_s: level 1 if S_126 = 1 or S_132 = 1 and not (S_126 = 1) and not (S_51 = 1); otherwise 0
   inputs: Gas (dual effect), alpha_sR (activates), Gbg_s (inhibits)
   Gbg_s is an idealized Gbg that specifically binds Gas. Gbg_s is activated by the GPCR alpha-s_R when it is associated with Gas (i.e., when both Gas and Gbg_s are OFF). It is deactivated when Gas is GDP-bound (OFF) (and Gbg_s is OFF) unless they are both OFF and alpha-s_R is ON. If Gas is ON, then Gbg_s is separated and is ON. {[8, 1, 9, 6, 7, 3, 2] }
- RalBP1: level 1 if S_30 = 1; otherwise 0
   inputs: Ral (activates)
   RalBP1 is activated by Ral [2, 3, 1, 6].
- MLCK: level 1 if S_62 = 1 and not (S_49 = 1) and not (S_110 = 1) and not (S_110 = 1 or S_49 = 1) or S_92 = 1 and not (S_49 = 1) and not (S_110 = 1) and not (S_110 = 1 or S_49 = 1); otherwise 0
   inputs: Erk (activates), PAK (inhibits), CaM (activates), PKA (inhibits)
   PKA [9, 1, 12] OR PAK [7, 18, 22, 1, 21, 9, 19, 8] can turn OFF MLCK. We have them as dominant. When both of those negative regulators are OFF, Erk [13, 2, 10, 20, 14, 17, 15, 6] OR CaM [5, 7, 16, 11] will turn MLCK ON.
- MLK1: level 1 if S_27 = 1 or S_26 = 1; otherwise 0
   inputs: Rac (activates), Cdc42 (activates)
   MLK1 is activated by Rac OR Cdc42 [2].
- PI3K: level 1 if S_102 = 1 or S_134 = 1 or S_58 = 1 or S_93 = 1 or S_101 = 1 and S_25 = 1 or S_9 = 1; otherwise 0
   inputs: EGFR (activates), Crk (activates), Ras (activates), Src (activates), Fak (activates), Gbg_i (activates), Gab1 (activates)
   Ras can activate PI3K [10, 13, 9, 79, 11, 86, 29, 77, 60, 47, 24, 22, 66, 64, 42, 31, 69, 15, 35, 81, 67, 76, 3, 61, 72, 46, 31, 61, 69]. Src [26, 52, 14, 80, 38] AND EGFR [41, 12, 85, 21, 23, 14, 27, 76, 34, 84] can activate PI3K. Src and EGFR are in an AND since Src phosphorylation of EGFR creates a separate activation state of EGFR (see EGFR or PLC_g) [27, 41, 52, 14, 62, 51, 83]. Gbg_i can activate PI3K [45, 14, 30, 24, 8, 54, 42, 71]. Fak can activate PI3K [59, 4, 6, 22, 73, 57, 32, 39]. Crk can activate PI3K [1, 25]. Gab1 [41, 5, 34, 16, 55, 75, 34, 69, 78, 58] can activate PI3K. Rab1 ma
- SAPK: level 1 if S_133 = 1 and not (S_97 = 1 and S_57 = 1 or S_94 = 1 and S_57 = 1) or S_33 = 1 and not (S_97 = 1 and S_57 = 1 or S_94 = 1 and S_57 = 1); otherwise 0
   inputs: SAPK (activates), MKPs (inhibits), MKK7 (activates), Sek1 (activates), PP2A (inhibits)
   MKK7 [10, 32, 4, 33, 12, 17, 28, 9, 20, 31, 19, 15, 21] OR SEK1 [8, 32, 24, 33, 29, 12, 10, 4, 22, 31, 17, 6, 19, 11, 21, 9, 20, 11, 13, 28, 34] activate SAPK. SAPK is deactivated by PP2A [14, 17, 2] OR MKPs [32, 17, 27, 31] when SAPK is ON. They are made dominant.
- Gab1: level 1 if S_58 = 1 and S_101 = 1 and S_103 = 1 and not (S_66 = 1) or S_81 = 1 and S_101 = 1 and not (S_58 = 1) and not (S_66 = 1); otherwise 0
   inputs: EGFR (activates), PIP3_345 (activates), Grb2 (activates), Gab1 (dual effect), SHP2 (inhibits)
   Grb2 is a positive regulator and is necessary for the recruitment of Gab1 to the EGF receptor {[11, 12, 9, 2, 8, 6]. EGFR is a necessery positive regulator of Gab1 {[3, 10, 1, 4, 11, 8]}. PIP3_345 is also a positive regulator on the recruitment level, but only to prolong the activation of Gab1 {[14, 18, 6]}. SHP2 is a dominant negative regulator {[7, 4, 12, 16, 8]}. In summary, if Gab1 is OFF, EGFR AND Grb2 will turn it ON. If Gab1 is ON, EGFR AND PIP3_345 will keep it ON.
- Palpha_qR: level 1 if S_21 = 1 and S_5 = 1; otherwise 0
   inputs: alpha_qR (activates), GRK (activates)
   DEFAULT CONTENT
- Mekk2: level 1 if S_124 = 1 and not (S_60 = 1) and S_101 = 1 or S_81 = 1 and S_101 = 1 and not (S_60 = 1) or S_56 = 1 and not (S_60 = 1) and S_101 = 1 or S_25 = 1 and not (S_60 = 1) and S_101 = 1; otherwise 0
   inputs: EGFR (activates), PI3K (activates), PLC_g (activates), Mekk2 (inhibits), Src (activates), Grb2 (activates)
   The regulation of Mekk2 is not clear. Mekk2 is associated with Lad in resting cells and Mekk2 must be associated with Lad to be activated. After activation, it is dissociated from Lad, but that dissociation is mediated by the activator, e.g., EGFR [2]. This appears to indicate that activation of Mekk2 by phosphorylation precludes subsequent activation by kinases. Thus, we will say that after Mekk2 is turned ON, it must then turn OFF on the next iteration. At that point Mekk2 can be activated again. Phosphorylation of Lad and Mekk2 by EGFR is necessary for the binding of effectors such as Src [
- PIP_4: level 1 if S_39 = 1 and not (S_61 = 1) and not (S_56 = 1 and S_61 = 1 or S_117 = 1 and S_61 = 1) or S_61 = 1 and not (S_117 = 1) and not (S_56 = 1) and not (S_56 = 1 and S_61 = 1 or S_117 = 1 and S_61 = 1) or S_96 = 1 and S_44 = 1 and not (S_61 = 1) and not (S_56 = 1 and S_61 = 1 or S_117 = 1 and S_61 = 1); otherwise 0
   inputs: PIP_4 (dual effect), PI3K (inhibits), PTEN (activates), PI5K (inhibits), PIP2_34 (activates), PI4K (activates)
   PI3K [22, 26, 25, 30, 29, 15, 17, 32, 13, 4, 24, 11] OR PI5K [25, 10, 5, 6, 31, 7, 24, 8, 9, 3, 21, 14, 19] negatively regulate PIP4 by phosphorylation. PI4K [18, 25, 26, 10, 21, 14, 1, 19] OR (PTEN AND PIP2_34) [12, 29, 23, 20, 16, 24, 1, 16] are positive regulators of PIP4. The positive regulators are dominant to the negative ones when PIP4 is ON . Thus the negative regulators are dominant to the positive ones when PIP4 is OFF.
- Erk: level 1 if S_62 = 1 and not (S_97 = 1 or S_94 = 1) or S_99 = 1; otherwise 0
   inputs: Erk (activates), MKPs (inhibits), Mek (activates), PP2A (inhibits)
   Mek activates Erk [24, 76, 36, 75, 28, 11, 12, 46, 53, 32, 42, 56, 57, 10, 30, 58, 74, 48, 50, 23, 38, 69, 35, 29, 22, 60, 44, 1, 49, 51, 67]. PP2A is a negative regulator [54, 43, 6, 48, 32, 44, 65, 73, 66, 16, 39] MKPs are negative regulators [54, 30, 64, 32, 65, 73, 38, 20, 29, 9, 59]. As far as dominance; if Erk is ON, then Mek is dominant to the negative regulators. If Erk is OFF, Mek is also dominant. If Erk is ON and everything else[pos. and negative] is OFF, Erk stays ON by itself.
- PTP1b: level 1 if not (S_101 = 1 and S_75 = 1 or S_131 = 1) or not (S_101 = 1 or S_75 = 1 or S_131 = 1); otherwise 0
   inputs: EGFR (inhibits), EGF (activates), Stress (inhibits)
   PTP1b is active unless regulated by EGFR bound to its ligand [1], or stress [2].
- Talin: level 1 if S_112 = 1 and not (S_65 = 1) or S_65 = 1 and not (S_25 = 1); otherwise 0
   inputs: Src (inhibits), PIP2_45 (activates), Talin (dual effect)
   We are defining Talin as ON when it is able to bind Integrins [11, 12]. That means that if Talin was OFF, PIP2_45 is necessary and sufficient to turn it ON. If Talin was ON, and Src OFF, it implies that Talin is bound to Integrins which is sufficient for Talin to stay ON [5, 7, 16, 17, 1, 26, 15, 6, 29, 21, 26, 18, 19, 20]. Even though PIP2_45 can stabilize Talin binding to Integrins, it is not necessary for Talin to remain ON as we're defining it [1, 29]. Src needs to be OFF for Talin to remain ON because phosphorylation of Integrins by Src displaces Talin [, 26, 8, 10, 23, 13, 16, 17, 19]. T
- SHP2: level 1 if S_58 = 1; otherwise 0
   inputs: Gab1 (activates)
   Gab1 activates SHP2 {[10, 3, 6, 4, 12, 9, 13, 2, 8]}.
- RGS: level 1 if S_92 = 1 and S_103 = 1; otherwise 0
   inputs: PIP3_345 (activates), CaM (activates)
   There are many different RGS's, each with different mechanisms of regulation. In the model, RGS will be an idealized version of RGS. PIP3_345 keeps RGS associated with the membrane [3, 4] and is a negative regulator [2, 5, 3]. RGS's may also bind to GPCR to dictate specificity in RGS-Ga interactions, but this binding is independent of the activation state of the GPCR [4] so it will be left out. CaM relieves the PIP3_345 mediated inhibition of RGS [1, 2, 3], and it is dominant over PIP3_345. After CaM activation, the idealized RGS is active to all Ga's.
- p38: level 1 if S_33 = 1 and not (S_97 = 1 or S_94 = 1) or S_107 = 1 and not (S_97 = 1 or S_94 = 1) or S_123 = 1 and not (S_97 = 1 or S_94 = 1); otherwise 0
   inputs: MKPs (inhibits), MKK3 (activates), Sek1 (activates), MKK6 (activates), PP2A (inhibits)
   DEFAULT CONTENT
- cAMP: level 1 if S_69 = 1 and not (S_111 = 1) or S_22 = 1 and not (S_111 = 1); otherwise 0
   inputs: AC (activates), cAMP (activates), PDE4 (inhibits)
   Activation (creation) of cAMP is through AC [2, 1, 11, 10]. PDE4 is a negative regulator of cAMP, and we are making it dominant based on the strong localization of PDE4 (by B_Arrestin binding) to the site of cAMP production [9, 13, 3].
- IP3R1: level 1 if S_110 = 1 and not (S_3 = 1 and S_70 = 1 and not (S_82 = 1) or S_92 = 1 and S_3 = 1 and S_70 = 1 or S_94 = 1 and S_70 = 1) or S_134 = 1 and not (S_3 = 1 and S_70 = 1 and not (S_82 = 1) or S_70 = 1 and S_92 = 1 and S_134 = 1 and not (S_3 = 1) and not (S_94 = 1) and not (S_110 = 1) and not (S_82 = 1) or S_92 = 1 and S_3 = 1 and S_70 = 1) or S_82 = 1 and S_3 = 1 and not (S_3 = 1 and S_70 = 1 and not (S_82 = 1) or S_92 = 1 and S_3 = 1 and S_70 = 1); otherwise 0
   inputs: IP3R1 (dual effect), Ca (dual effect), CaM (dual effect), Gbg_i (activates), PP2A (inhibits), PKA (dual effect), IP3 (dual effect)
   IP3R is activated by several pathways. IP3 binding in the presence of Ca activates IP3R [17, 20, 4, 12, 2, 9, 11, 5, 7, 13, 19, 18, 8, 6, 3]. PKC phosphorylates IP3R increasing the affinity of IP3 binding to IP3R, and therefore is not suffucient or required for any activity regulation, and will fall out of the logic [3]. IP3R can be also activated by phosphorylation by PKA [6] OR binding of Gbg_i [10, 14]. The inactivation of IP3R is conducted when Ca AND CAM are present [6, 3]. IP3R can also be inactivated when Ca is present without IP3 [3]. PP2A is a negative regulator that is dominant to PK
- Gaq: level 1 if S_21 = 1 and not (S_71 = 1) and not (S_32 = 1) or S_71 = 1 and S_32 = 1 and not (S_67 = 1) and not (S_1 = 1); otherwise 0
   inputs: RGS (inhibits), PLC_B (inhibits), Gbg_q (dual effect), alpha_qR (activates), Gaq (dual effect)
   The activator of Gaq is the GPCR alpha-q_R [14, 1, 4, 13, 12]. Gaq is activated by alpha-q_R when Gaq is OFF AND Gbg_q is OFF [1, 8, 11, 10, 5, 1, 12]. Gbg_q is a GDI for Gaq, which keeps Gaq OFF when it is OFF [8, 11, 10, 13]. Gaq is deactivated by RGS when Gaq is GTP-bound (i.e., ON) [9, 7, 2, 3, 13]. RGS is in an OR with PLCb [6, 3, 15]. We are requiring RGS OR PLC_B to stimulate the GTPase activity of Gaq, so if Gaq is ON and RGS OR PLCb is OFF, Gaq will stay ON even in the absence of alpha-q_R activation (unless there is an initial condition of Gbg_q OFF) otherwise, RGS and PLC_B would si
- Palpha_iR: level 1 if S_23 = 1 and S_5 = 1; otherwise 0
   inputs: GRK (activates), alpha_iR (activates)
   DEFAULT CONTENT
- DOCK180: level 1 if S_9 = 1 and S_129 = 1 and S_103 = 1; otherwise 0
   inputs: Crk (activates), Cas (activates), PIP3_345 (activates)
   DOCK180 is activated by Crk[6, 5, 2, 10, 8] AND Cas[4, 6, 10, 8, 2] AND the recruitment to the plasma membrane by PIP3_345 [5, 9].
- AND_34: level 1 if S_129 = 1; otherwise 0
   inputs: Cas (activates)
   AND_3_4 is positively regulated by Cas [2, 3, 4, 5, 1].
- p190RhoGAP: level 1 if S_25 = 1 and (S_102 = 1 or not (S_76 = 1) or not (S_42 = 1)) or S_102 = 1 and S_25 = 1; otherwise 0
   inputs: Src (activates), p120RasGAP (inhibits), Fak (activates), p190RhoGAP (dual effect)
   DEFAULT CONTENT
- MLK2: level 1 if S_27 = 1 and S_57 = 1 or S_26 = 1 and S_57 = 1; otherwise 0
   inputs: SAPK (activates), Rac (activates), Cdc42 (activates)
   MLK2 is activated by Rac OR Cdc42 [6, 4, 2]. SAPK phosphorylates MLK2 and appears to be necessary for MLK2-activated apoptosis [3, 5]. However, with no negative regulators of MLK2 activity described, we will not make SAPK sufficient for MLK2 activation.
- Cbp: level 1 if S_25 = 1 and not (S_66 = 1); otherwise 0
   inputs: Src (activates), SHP2 (inhibits)
   SHP2 is a dominant negative regulator of Cbp [3, 2]. Src activates Cbp [4].
- DAG: level 1 if S_1 = 1 and S_112 = 1 and not (S_113 = 1 and S_79 = 1) or S_79 = 1 and not (S_113 = 1) or S_124 = 1 and S_112 = 1 and not (S_113 = 1 and S_79 = 1); otherwise 0
   inputs: PLC_B (activates), PLC_g (activates), DAG (activates), PIP2_45 (activates), DGK (inhibits)
   Everything that makes IP3 will also make DAG, so either PLC_g or PLC_B can hydrolyze PIP2_45 to IP3; both are AND to PIP2_45 [21, 28, 3, 25, 6, 16, 34, 30, 19, 35, 7, 17, 26, 14, 2, 31, 12, 1, 32, 5, 20] DGK is a negative regulator that inactivates DAG [23, 4, 8, 10, 11]. Although, another way to creat DAG exist through the conversion from PA, DAG synthesized from PA is monoDAG which does not seem to regulate the same effectors as polyDAG which is synthesized from PIP2_45. [8, 11, 10] Therfore, PA is not an input to DAG. Thus, the PA and PLC/PIP2_45 pathways are the two major ways to get DAG.
- Trx: level 1 if S_131 = 1 or S_109 = 1; otherwise 0
   inputs: Trafs (activates), Stress (activates)
   Trx will be called OFF when it is reduced and ON when it is oxidized. It is normally OFF (reduced) and is turned on by Stress (particularly oxidative stress) [1]
- Grb2: level 1 if S_25 = 1 and S_102 = 1 or S_101 = 1 or S_46 = 1; otherwise 0
   inputs: EGFR (activates), Src (activates), Fak (activates), Shc (activates)
   Shc [29, 24, 3, 27, 26, 4, 15, 22, 7, 13, 23] OR EGFR [21, 25, 16, 24, 17, 1, 19] can activate Grb2. In an OR with these two is Fak AND Src [2, 9, 4, 10, 14, 6, 27]. Fak and Src are AND because after Fak is activated by integrins, Src must phosphorylate the sites of Fak that activate Grb2 [2, 8, 18, 11].
- IP3: level 1 if S_124 = 1 and S_112 = 1 or S_1 = 1 and S_112 = 1; otherwise 0
   inputs: PLC_g (activates), PLC_B (activates), PIP2_45 (activates)
   Either PLC_g OR PLC_B can hydrolyze PIP2_45 to IP3; both are AND to PIP2_45 [5, 16, 7, 12, 9, 24, 23, 18, 1, 22, 11, 8, 14, 19, 3, 20, 17, 2, 21, 6, 4].
- Raf: level 1 if S_93 = 1 and S_83 = 1 or S_83 = 1 and not (S_62 = 1) and not (S_45 = 1) and not (S_110 = 1) or S_49 = 1 and S_83 = 1 and not (S_62 = 1) and not (S_93 = 1) and not (S_45 = 1) or S_25 = 1 and S_49 = 1 and S_36 = 1 and S_128 = 1 and not (S_83 = 1); otherwise 0
   inputs: Erk (inhibits), Ras (dual effect), Src (activates), Raf (dual effect), Akt (inhibits), PAK (activates), PKA (inhibits), RKIP (activates), Raf_Loc (activates)
   Erk is a negative regulator that inactivates Raf-1 [82, 31, 67]. Akt [41, 71, 77, 55, 43, 17, 79, 31, 49, 39] and PKA [31, 75, 76, 43, 77, 82, 85, 79, 77, 49, 67] are negatives, they are in an OR. All of the negative regulators generally inactivate Raf when it was already ON unless exeption is stated below. PP2a is necessary to dephosphorylate the inhibitory site on Raf when Raf was OFF [61, 47, 85, 16, 79, 44, 49]. Pak phosphorylates Raf and is required for the integrin-stimulated and anchorage-dependent activation of Raf, but doesn't seem to be sufficient to activate Raf without Src phosphor
- PLD: level 1 if S_27 = 1 and S_86 = 1 and (S_112 = 1 or S_103 = 1) and not (S_28 = 1) or S_26 = 1 and not (S_28 = 1) and S_86 = 1 and (S_103 = 1 or S_112 = 1) or S_50 = 1 and S_86 = 1 and (S_112 = 1 or S_103 = 1) and not (S_28 = 1) or S_87 = 1 and not (S_28 = 1) and S_86 = 1 and (S_112 = 1 or S_103 = 1) or S_28 = 1 and (S_112 = 1 or S_103 = 1); otherwise 0
   inputs: Rac (activates), Cdc42 (activates), Rho (activates), Actin (activates), PIP3_345 (activates), PIP2_45 (activates), ARF (dual effect), PKC (activates)
   PIP3_345 [6, 44, 27] OR PIP2_45 [25, 3, 27, 10, 13, 31, 14, 6, 38, 44, 22, 37, 18, 19, 34] are required (but not sufficient) for PLD activity. Required co-factors include ARF [43, 12, 3, 9, 13, 38, 39, 37, 21, 15, 7, 1, 25, 27, 31, 28, 42, 41, 19, 23, 34, 4, 44, 22] OR Rac[27, 43, 38, 44, 34, 24] OR Rho [11, 25, 7, 3, 43, 38, 44, 30, 16, 23, 19, 35, 34, 24] OR Cdc42 [34, 24, 43, 44, 33] OR PKC [43, 9, 15, 3, 5, 25, 27, 38, 39, 7, 41, 19, 35, 34, 44] OR {Ral AND ARF} [36, 8, 11, 3, 42, 19, 34, 17, 29]. Actin (when monomeric [OFF]) is a negative regulator [45, 34, 44], but ARF is dominant to it
- Vinc: level 1 if S_86 = 1 and S_85 = 1 and S_65 = 1 and not (S_112 = 1) or S_65 = 1 and S_25 = 1; otherwise 0
   inputs: Vinc (activates), Src (activates), Actin (activates), PIP2_45 (inhibits), Talin (activates)
   In the model, Vinculin (Vinc) is considered ON when it is in the open conformation. Opening Vinc is a two step process [8]. Talin is required for one step [17, 9, 15, 16, 8, 12, 10]. It's not certain what is responsible for the second step; originally PIP2_45 was thought to be an activator of Vinc [9, 5, 15, 11, 17, 18, 10], so it might be a candidate. However, there is newer evidence that indicates that PIP2_45 is not required for activation, but, rather is involved in the negative regulation of Vinc [8, 21]. At this time, Src is a reasonable candidate [12, 8] and will be used. Therefore Vinc
- Actin: level 1 if S_139 = 1 and S_136 = 1; otherwise 0
   inputs: Arp_23 (activates), Myosin (activates)
   Actin dynamics are very complicated and beyond the scope of this model. In this model Actin is only required for full focal adhesion formation. Therefore, Actin will be defined as ON when it is polymerized and bound to Myosin. Arp_2_3 is (mainly) responsible for polymerization [25, 5, 1, 11, 17, 13, 14], so Arp_2_3 AND Myosin will be the only two inputs.
- PKC: level 1 if S_87 = 1 and not (S_80 = 1) and not (S_94 = 1) and not (S_80 = 1 and S_87 = 1) or S_79 = 1 and S_95 = 1 and S_3 = 1 and not (S_80 = 1 and S_87 = 1) or S_29 = 1 and S_95 = 1 and S_3 = 1 and not (S_80 = 1 and S_87 = 1); otherwise 0
   inputs: Trx (inhibits), DAG (activates), Ca (activates), PKC_primed (activates), PP2A (inhibits), AA (activates), PKC (activates)
   Proposed narrative: PP2A and Trx (dominant) are negative regulators: both of them turn PKC OFF when PKC is ON. When PKC is ON, PP2A is OFF and Trx is OFF, PKC will be ON. PKC can be activated when PKC_primed AND Ca AND (DAG OR AA). Original narrative: DAG activates PKC [41, 47, 27, 14, 26, 22, 34, 10, 9, 13, 35, 24, 4, 32, 37, 17, 3, 36, 46, 21, 30]. Ca can activate PKC [6, 23, 35, 48, 15, 24, 5]. These two are an AND relation. PDK1 is associated with activation of PKC [9, 32, 42, 28, 25, 2, 31, 38], but it appears that PDK1 is necessary but not sufficient to activate inactive PKC [, 32], but